Thiamine diphosphate biosynthesis in Streptococcus pyogenes serotype M5 (strain Manfredo)

Class: Cofactor biosynthesis

Member: Probable tRNA sulfurtransferase, gene thiI (SpyM51176), UniProt A2RF72, EC 2.8.1.4
  [ThiI sulfur-carrier protein]-S-sulfanyl-L-cysteine + a uridine in tRNA + 2 reduced [2Fe-2S]-[ferredoxin] + ATP + H(+) = [ThiI sulfur-carrier protein]-L-cysteine + a 4-thiouridine in tRNA + 2 oxidized [2Fe-2S]-[ferredoxin] + AMP + diphosphate [RHEA:24176]
  [ThiS sulfur-carrier protein]-C-terminal Gly-Gly-AMP + S-sulfanyl-L-cysteinyl-[cysteine desulfurase] + AH2 = [ThiS sulfur-carrier protein]-C-terminal-Gly-aminoethanethioate + L-cysteinyl-[cysteine desulfurase] + A + AMP + 2 H(+) [RHEA:43340]
  Location: Cytoplasm
  Function: Catalyzes the ATP-dependent transfer of a sulfur to tRNA to produce 4-thiouridine in position 8 of tRNAs, which functions as a near-UV photosensor. Also catalyzes the transfer of sulfur to the sulfur carrier protein ThiS, forming ThiS-thiocarboxylate. This is a step in the synthesis of thiazole, in the thiamine biosynthesis pathway. The sulfur is donated as persulfide by IscS.
  Evidence for the pathway: by sequence model
